Curated chemical-gene interactions, Comparative Toxicogenomics Database (part 1 of 2)
Organism: Homo sapiens

The compound results in decreased expression of mRNA:
- A4GNT, AACS, AAK1, ABAT, ABCA1, ABCA7, ABCC3, ABCC4, ABCE1, ABCG1, ABHD11, ABHD13, ABHD16A, ABHD17C, ABHD3, ABHD6, ABLIM2, AOC1, ABR, ABTB2, ACKR1, ACOT8, ACP2, ACP3, ACRBP, ACSL5, ADA2, ADAM10, ADAM17, ADAM21, ADAM28, ADAM8, ADAM9, ADAMDEC1, ADAMTS17, ADAMTS6, ADAMTS8, ADAMTSL1, ADAP1, ADAP2, ADARB1, ADCK2, ADCY10, ADD2, ADGRE2, ADGRE5, ADGRG2, ADGRG4, ADPGK, ADPRH, ADSS1, AFAP1-AS1, AFTPH, AGAP3, AGFG1, AGPAT3, AGTRAP, AIF1, AKNA, AKR1A1, ALAS2, ALCAM, ALDH1A3, ALDH1B1, ALDH3B1, ALG13, ALKBH6, ALOX5, ALOX5AP, ALPK1, AMD1, AMDHD1, AMPD3, AMZ1, ANGPT1, ANGPTL4, ANKRD22, ANKRD44, ANKRD44-IT1, ANPEP, AOAH, AP1B1, AP1S2, AP2S1, AP5M1, APBB1IP, APEX2, APH1B, APLP2, APOB, APOBEC3A, APOBEC3G, APOBR, APOL1, APOL2, APOL3, APOL4, APOL6, APRT, APTX, AQP3, AQP9, AQR, ARAP2, AREL1, ARF3, ARF6, ARHGAP18, ARHGAP25, ARHGAP26, ARHGAP27, ARHGAP30, ARHGAP45, ARHGAP5, ARHGAP9, ARHGDIB, ARHGEF10L, ARHGEF11, ARHGEF18, ARHGEF3, ARHGEF39, ARMC2, ARMH1, ARPC1B, ARPC2, ARPC3, ARPC4, ARRB2, ARSB, ARSD, ASB13, ASCL2, ASGR1, ASGR2, ASL, ASPHD2, ATAD3C, ATF3, ATF6, ATG7, ATP11A, ATP13A4, ATP1A1, ATP1B3, ATP2A3, ATP2B1, ATP6AP1, ATP6V0A1, ATP6V0B, ATP6V0C (PMID 24449571)
- ATP6V0E1, ATP6V1A, ATP6V1B2, ATP6V1C1, ATR, ATXN7L1, AUTS2, AVL9, B2M, B4GALT1, B9D2, BAK1, BANK1, BATF, BATF2, BATF3, BAZ1A, BBIP1, BCL11A, BCL11B, BCL2L1, BCL2L11, BCL2L15, BCL3, BCR, BDKRB1, BECN1, BEGAIN, BEST1, BFSP2-AS1, BID, BIN2, BIRC3, BLOC1S6, BLTP3A, BMAL1, BMP2K, BMP8B, BRCA2, BST2, BTF3P11, BTG1, BTLA, BTN2A1, BTN2A2, BTN3A2, BUB1, BUD23, BZW1, C11orf21, C11orf96, C16orf54, C19orf25, C1GALT1, C1orf162, C1QA, C1QB, C1QC, C1R, C1RL, C1RL-AS1, C1S, C2, C21orf91-OT1, C2CD4B, C2orf72, C3, C3AR1, C3orf38, C4BPB, C5AR1, C6orf118, C6orf62, C7, C8orf74, C9orf163, C9orf50, C9orf72, CA13, CA7, CA9, CACNA2D4, CALHM6, CAMK4, CAMP, CAPS, CAPZA1, CARD11, CARD16, CARD8-AS1, CARD9, CASP1, CASP10, CASP4, CASP7, CASP8, CASP9, CC2D2B, CCDC170, CCDC171, CCDC196, CCDC198, CCDC61, CCDC88B, CCER1, CCL11, CCL13, CCL18, CCL19, CCL2, CCL20, CCL23, CCL4, CCL5, CCL8, CCN2, CCNL1, CCNO, CCR1, CCR2, CCR5, CCR6, CCR7, CCR8, CCRL2, CCSAP, CCT8, CD14, CD163, CD163L1, CD180, CD1B, CD1C, CD1D, CD2, CD226, CD244, CD247, CD300A, CD300C, CD300LF, CD33, CD37, CD3D, CD3G, CD4, CD40, CD40LG, CD44, CD47 (PMID 24449571)
- CD48, CD5, CD52, CD53, CD6, CD68, CD69, CD72, CD74, CD80, CD82, CD84, CD86, CD8A, CD8B, CD96, CDC25C, CDC42, CDC42SE1, CDC42SE2, CDC7, CDCA7, CDCP1, CDH26, CDK14, CDK18, CDK19, CDK5R1, CDKL5, CDKN1A, CDKN2D, CDKN3, CDV3, CEACAM1, CEACAM21, CEBPD, CEBPZ, CELF2, CEMIP2, CENPE, CEP15, CEP164, CEPT1, CES4A, CFAP65, CFAP69, CFAP90, CFB, CFHR2, CFP, CGAS, CHCHD7, CHEK2, CHFR, CHI3L1, CHI3L2, CHMP1B, CHN2, CHRNA3, CHST11, CHST15, CIAO2A, CIB1, CIB3, CIBAR1-DT, CIITA, CKAP2, CLCN7, CLEC10A, CLEC12B, CLEC2B, CLEC4D, CLEC4E, CLEC7A, CLIC2, CLIP4, CLP1, CLPTM1L, CLSTN3, CLTA, CLTC, CLU, CLUHP3, CLXN, CMAHP, CMIP, CMKLR1, CMTM2, CMTM6, CMTM7, CNDP2, CNIH1, CNNM2, CNOT9, CNPY3, COL22A1, COLGALT1, COMT, COQ10B, CORO1A, CORO1B, CORO7, COTL1, COXFA4L3, CP, CPT1A, CPVL, CR1, CR1L, CR2, CRACR2A, CREM, CRLF1, CRLF3, CRTAC1, CRTAM, CSF1R, CSF2RA, CSF2RB, CSF3R, CSGALNACT1, CSN1S1, CSNK1G1, CSPG4P4Y, CSRNP1, CST2, CST7, CTBS, CTSB, CTSC, CTSH, CTSL, CTSLP8, CTSS, CTSV, CUL1, CUX1, CWF19L1, CXCL1, CXCL11, CXCL13, CXCL16, CXCL2, CXCL3, CXCL5, CXCL6, CXCL8, CXCL9, CXCR2, CXCR3 (PMID 24449571)
- CXCR4, CXCR6, CXorf38, CXorf65, CYB561D2, CYB5R4, CYBA, CYBB, CYBC1, CYCSP19, CYFIP2, CYLD, CYP1B1, CYP2S1, CYP3A4, CYP4F3, CYRIA, CYRIB, CYTH1, CYTH4, CYTIP, DAB2, DAGLB, DAPP1, DAW1, DAZAP2, DBF4, DBNL, DCANP1, DCP2, DDIAS, DDOST, DDX21, DDX28, DDX31, DDX3X, DEDD2, DEF6, DEFB1, DEFB121, DEFB124, DENND1C, DENND2D, DENND3, DENND4A, DGKA, DGKE, DHX37, DHX8, DIAPH1, DIMT1, DLGAP2-AS1, DLX1, DLX4, DMBX1, DMC1, DMXL2, DNAAF19, DNAAF3, DNAH1, DNAH9, DNAJC1, DNAJC5, DNAJC6, DNAJC7, DNASE1L3, DNASE2, DOCK10, DOCK2, DOCK5, DOCK8, DOK2, DOK3, DPM1, DPYD, DPYS, DPYSL4, DRAM1, DRAXIN, DRD5, DSC2, DSG1, DTNBP1, DUOX2, DUS3L, DUSP1, DUSP5, DUSP6, DUSP7, DYNLT5, E2F2, E2F3, EAF1, EARS2, EBI3, EBNA1BP2, EDEM2, EEF1E1, EFCAB14, EFEMP1, EFHD2, EFTUD2, EGFR, EGR1, EHBP1L1, EHD1, EHD4, EIF1, EIF3D, EIF4A1, EIF5, ELAPOR1, ELF2, ELFN2, ELL, ELL2, ELOVL7, EMB, EME1, EMID1, EMILIN2, EML2, EML4, ENG, ENO1, ENOSF1, ENPP2, ENPP4, ENTHD1, ENTPD1, ENTPD6, EP400P1, EPB41L3, ERAP1, EREG, ERICH1, ERICH5, ERMN, ERP44, ERVW-1, ESPL1, ESR1, ETHE1, ETNK1, ETS2, ETV4, ETV5, ETV6, ETV7, EVA1C (PMID 24449571)
- EVI2A, EVI2B, EVX1, EXOC3L4, EXOSC6, EZR, F12, F13A1, F5, FA2H, FABP6, FADS2, FAM174C, FAM186A, FAM209B, FAM20A, FAM225A, FAM241B, FAM91A1, FAM95B1, FAM9B, FANCA, FANCD2, FASLG, FBP1, FBXL6, FBXO5, FCAR, FCER1G, FCGR1A, FCGR1BP, FCGR2A, FCGR2B, FCGR2C, FCGR3B, FCHO2, FCMR, FCN1, FCRLB, FERMT3, FETUB, FFAR1, FGD2, FGD3, FGF10, FGF14, FGR, FKBP11, FKBP15, FLNB, FLT3LG, FLVCR2, FMN1, FMNL1, FMO5, FN1, FNBP1, FOS, FOSL1, FOSL2, FOXC1, FOXD2, FOXD4, FOXN4, FOXO1, FOXP2, FOXP4, FPR1, FPR2, FPR3, FRMD4B, FRRS1, FSTL4, FTH1, FTH1P5, FUOM, FXYD5, FYB1, FZD2, FZD8, G3BP1, GAB3, GABRA3, GABRB2, GADD45B, GAK, GALNT3, GALNT4, GALNT8, GANAB, GAR1, GART, GAS2L3, GATA5, GBA1LP, GBGT1, GBP1, GBP2, GBP3, GBP4, GBP5, GBP6, GCA, GCH1, GDAP1, GDF2, GFI1, GFPT2, GFRA2, GIMAP4, GINS2, GJA8, GJB5, GJD3, GK, GK3, GLA, GLB1L3, GLE1, GLIPR1, GLRB, GLRX, GLS, GLUL, GM2A, GMDS, GMFG, GMIP, GNA15, GNB4, GNG10, GNG4, GNL3L, GNS, GON4L, GP1BA, GP5, GP9, GPA33, GPAT4, GPC5, GPCPD1, GPR132, GPR137B, GPR171, GPR18, GPR183, GPR19, GPR4, GPR65 (PMID 24449571)
- GPR84, GPR85, GPR88, GPRC5A, GPRIN3, GPSM3, GPX3, GRB2, GRHL1, GRIK2, GRIK3, GRK2, GRK6, GRN, GSAP, GSDMD, GSTO1, GSTO2, GSTZ1, GTF2F1, GTF3C3, GTPBP10, GTPBP4, GTSE1, GTSF1, GUCY2C, GUSBP3, GVINP1, GYPE, GZMA, GZMB, GZMH, GZMK, H2AC18, H2AC6, H2AZ2, H3-3B, H3C12, H3C8, HAL, HAS1, HAS2, HAUS2, HAVCR2, HBB, HCG26, HCK, HCLS1, HCP5, HDAC1, HEATR1, HELB, HES1, HEXD, HFE, HGD, HGF, HHIP, HIF1A, HIP1, HIRA, HIVEP3, HK3, HLA-A, HLA-B, HLA-C, HLA-DMA, HLA-DMB, HLA-DOA, HLA-DOB, HLA-DPA1, HLA-DPA2, HLA-DPB1, HLA-DPB2, HLA-DQA1, HLA-DQB1, HLA-DQB2, HLA-DRA, HLA-DRB1, HLA-DRB4, HLA-DRB6, HLA-E, HLA-F, HLA-G, HLA-J, HMGN2P46, HMGN4, HNRNPF, HNRNPH2, HOPX, HOXB5, HOXB-AS3, HPCAL4, HPDL, HPS1, HPS5, HPSE, HS3ST3B1, HS6ST3, HSCB, HSD17B14, HSD3B1, HSPA4L, HSPA6, HTATIP2, ICAM1, ICAM2, ICOSLG, ID2, IDO2, IER2, IER3, IFI16, IFI30, IFITM2, IFITM3, IFNA17, IFNA4, IFNAR1, IFNAR2, IFNG, IFNGR2, IFNK, IFT74, IGFL1, IGFLR1, IGHV3OR16-6, IGL, IGSF21, IGSF6, IKBKG, IKZF1, IKZF3, IL10RB, IL10RB-DT, IL12RB1, IL15, IL15RA, IL16, IL17RA, IL18, IL18BP, IL18RAP, IL1B, IL1R1, IL1R2, IL1RAP, IL21R, IL22, IL23A (PMID 24449571)
- IL27RA, IL2RA, IL2RB, IL2RG, IL37, IL4I1, IL4R, IL6, IL7, IL7R, ILF3, IMPA1, IMPDH1, INAFM2, INIP, INPP4A, INPP5B, INPP5D, INTS15, IPCEF1, IQGAP3, IRAK4, IRF1, IRF5, IRF8, ISG20, ISM1, ITGA4, ITGAL, ITGAM, ITGAX, ITGB2, ITGB2-AS1, ITGB8, ITIH2, ITK, ITPR2, ITPR3, ITPRIP, ITPRIPL2, IVD, IVNS1ABP, JAK2, JAK3, JAML, JUNB, KATNIP, KBTBD2, KBTBD8, KCNAB2, KCND3, KCNJ15, KCNK3, KCNN4, KCNQ3, KCNT2, KCTD14, KDM2A, KIAA1143, KICS2, KIF2C, KIFC3, KIR2DL4, KIR3DL2, KLF4, KLHL17, KLHL2, KLHL35, KLHL6, KLK12, KLRB1, KLRG2, KLRK1, KMO, KNL1, KPNA2, KRAS, KREMEN1, KRI1, KRT23, KRT32, KRT6B, KRT78, KRTAP8-1, KY, KYNU, L3MBTL2, LACTB, LAD1, LAG3, LAIR1, LAIR2, LAMP3, LAP3, LAPTM5, LAT, LAT2, LBP, LCK, LCP1, LCP2, LGALS13, LGALS2, LGALS3BP, LGALS8, LHFPL3-AS1, LHX4, LIG4, LILRA1, LILRA2, LILRA4, LILRA5, LILRA6, LILRB1, LILRB2, LILRB3, LILRB4, LILRB5, LIMD2, LIN9, LINC00102, LINC00112, LINC00184, LINC00210, LINC00491, LINC00856, LINC00868, LINC00937, LINC00942, LINC01000, LINC01002, LINC01094, LINC01134, LINC01504, LINC01547, LINC02875, LINC02878, LINS1, LITAF, LLPH, LMNB1, LMNTD1, LPAR2, LPCAT1, LPCAT3, LPXN, LRATD1, LRCH4, LRG1, LRP1 (PMID 24449571)
- LRP8, LRRC25, LRRC37A7P, LRRC55, LRRC59, LRRC8D, LSAMP, LSM4, LST1, LTA4H, LTB, LTO1, LY6G6D, LY75, LY9, LY96, LYAR, LYN, LYPLA1, LYRM2, LYSMD2, LYZ, LYZL6, LZTS1, M6PR, MACROH2A1, MAGOH, MAK, MAL, MAN2B1, MANBA, MAP3K11, MAP3K13, MAP3K5, MAP3K6, MAP3K8, MAP4K1, MAPK1, MAPK1IP1L, MAPKAPK3, MARCHF1, MARCHF3, MARCO, MARS1, MARVELD2, MAST3, MAX, MBD3L2, MBOAT7, MBP, MCEMP1, MCF2, MCM4, MCM5, MCOLN2, MCTP1, MCTP2, MCUB, MED26, MEDAG, MEIOC, MEPE, MERTK, METTL1, METTL6, MFSD12, MFSD2A, MGAM, MGAT1, MGAT4A, MGME1, MIAT, MICOS10P1, MIDN, MIEF1, MIF, MILR1, MIR21, MKI67, MKNK1, MLKL, MLNR, MLXIP, MMP19, MMP25, MNDA, MNT, MOB1A, MOGAT2, MON1B, MPEG1, MPP1, MPV17, MPZL2, MPZL3, MR1, MRC1, MROH2A, MRPS12, MRTO4, MS4A4A, MS4A6A, MS4A7, MSL3, MSR1, MST1R, MT1E, MT1F, MT1G, MT1H, MT1HL1, MT1M, MT1X, MT2A, MT3, MT4, MTFP1, MTFR2, MTHFD1L, MTHFD2, MTHFR, MTMR14, MTMR6, MTNAP1, MTRF1L, MTSS1, MUC1, MUC20, MVP, MXD1, MYBL1, MYC, MYCBP, MYD88, MYO10, MYO1F, MYO1G, MYO3B, MYO5A, MYO7A, MYO9B, NAA38, NAAA, NABP1, NADK, NAGA, NAGPA, NAIP, NAMPT, NANOS3 (PMID 24449571)
- NAPSB, NARS1, NASP, NAT1, NAT10, NCAPD3, NCEH1, NCF1C, NCF2, NCF4, NCKAP1L, NCOR1, NCR1, NCSTN, NDC1, NDP, NDST2, NDST4, NECAP2, NECTIN4, NEFH, NEK6, NELL1, NELL2, NETO2, NEU1, NEURL1, NEURL2, NEUROD1, NFAM1, NFE2L3, NFIL3, NFKB1, NFKB2, NFKBIA, NFKBID, NFKBIZ, NIBAN2, NIFK, NIP7, NIPA2, NIPAL3, NIPBL, NKG7, NKX3-1, NLK, NLRC4, NLRC5, NLRP12, NLRP3, NME8, NNMT, NOCT, NOD1, NOD2, NOL8, NOLC1, NOP56, NOP58, NOX4, NRGN, NRP2, NRXN1, NSF, NSG1, NSUN4, NT5DC2, NTNG2, NUAK2, NUB1, NUDT16L2P, NUDT22, NUP133, NUP210, NUP62, NUP93, NUP98, NUPR1, NXPE1, OAZ1, ODF2, OGFOD3, OGFR, OLFM1, OPA3, OR10H2, OR1E3, OR1J4, OR51B6, ORC6, ORMDL2, OSM, OSMR, OSTF1, OSTM1, OTULINL, P2RX4, P2RX7, P2RY12, P2RY13, P2RY6, P2RY8, PABIR2, PABPC3, PACSIN2, PAG1, PAPPA, PARP11, PARP15, PARP8, PARP9, PARVG, PAX8, PBX4, PCDH15, PCDHA9, PCED1B, PCGF3, PCGF5, PCK2, PCOLCE-AS1, PCSK6, PCYOX1L, PDCD11, PDE12, PDE4B, PDPN, PEX16, PF4, PGBD4, PGGT1B, PGK1, PGM2, PHACTR1, PHC3, PHF19, PHLDA1, PHLDA2, PHLDB3, PHOX2A, PI4K2A, PIEZO2, PIF1, PIGA, PIK3AP1, PIK3CD, PIK3R5, PILRA, PIM1, PIM2 (PMID 24449571)
- PIP4K2A, PIPOX, PITPNA, PLA2G1B, PLA2G2A, PLAAT4, PLAC8, PLAU, PLAUR, PLB1, PLCB1, PLCB2, PLCXD3, PLEK, PLEKHB1, PLEKHB2, PLEKHO1, PLEKHO2, PLIN3, PLIN5, PLK4, PLS1, PLSCR1, PLSCR2, PLTP, PLXNB2, PMAIP1, PNO1, PNP, PNPLA6, POC1B, POGLUT1, POLD4, POLN, POLQ, POLR1B, POLR1C, POLR1F, POM121L8P, POU2F2, POU5F1B, PPA1, PPARD, PPIL2, PPM1N, PPP1R11, PPP1R15B, PPP2R5C, PPP4R4, PPP6R2, PPP6R3, PPT1, PQBP1, PRAM1, PRCD, PRCP, PRDM15, PRDM2, PRELID3B, PREX1, PRF1, PRKACB, PRKAG2, PRKAR1A, PRKCA, PRKCB, PRKCG, PRKX, PRLR, PRNP, PROCR, PROK2, PROSER1, PRR13, PRR20E, PRR34, PRRG4, PSAP, PSD4, PSEN1, PSG1, PSMA5, PSMB10, PSMB3, PSMB8, PSMB8-AS1, PSMB9, PSME1, PSME2, PSME3IP1, PSTPIP1, PTAFR, PTDSS1, PTGER1, PTGER2, PTGER4, PTGFR, PTGIR, PTGS1, PTGS2, PTK6, PTPN1, PTPN18, PTPN2, PTPN22, PTPN6, PTPN7, PTPRC, PTPRCAP, PTPRE, PTPRJ, PTPRO, PTRH2, PTTG1IP, PURB, PVR, PVRIG, PWP2, PYCARD, PYHIN1, PYROXD1, QPCT, QTGAL, R3HDM4, RAB11A, RAB11FIP1, RAB11FIP4, RAB20, RAB27A, RAB29, RAB39B, RAB43, RAB4B, RAB7A, RAB8A, RAB8B, RABEPK, RAC1, RAC2, RAG2, RALGAPB, RALGDS, RAPGEF6, RARA, RARB, RARRES1, RASAL3, RASGEF1A, RASGEF1B, RASGRF1 (PMID 24449571)
- RASGRP1, RASSF4, RASSF5, RASSF7, RB1, RBM33, RBM47, RBMS1, RBP5, RBPJ, RCAN1, RCC2, RCL1, REC8, REEP4, REEP5, REL, RELA, RELB, RELL1, RELT, REPS2, RESF1, RETREG1, REXO6P, RFC2, RFFL, RFWD3, RFX5, RGS1, RGS16, RGS18, RGS19, RGS2, RHBDF2, RHEBL1, RHOF, RHOG, RHOH, RHPN1, RHPN2, RIMKLA, RIN3, RIOK2, RIOK3, RIPK1, RIPK3, RIPOR2, RLIM, RMC1, RMDN2, RNASE2, RNASE2CP, RNASE6, RNASET2, RNF114, RNF13, RNF138, RNF141, RNF145, RNF149, RNF181, RNF207, RNF213, RNF38, RNF44, RNFT1, RNPEP, RPGRIP1, RPL22L1, RPL7L1, RPN2, RPPH1, RPS11P6, RPS6KA1, RPSA, RPSAP20, RRN3P2, RSKR, RTN1, RUBCNL, RUFY1, RUNDC3A, RUNX1, RUNX3, RUVBL1, RXRB, S100A11, S100A8, S100P, S1PR3, S1PR4, SAMD3, SAMD5, SAMHD1, SAMSN1, SAP30, SAP30L, SARAF, SASH3, SAT1, SBNO2, SCG3, SCLY, SCML4, SCN3A, SCO2, SCPEP1, SCTR, SDF2, SDF2L1, SDSL, SEC11C, SEC16A, SEC23B, SEC24C, SEC61A1, SECTM1, SEH1L, SELE, SELENBP1, SELENOM, SELENOT, SELL, SELP, SELPLG, SEMA3A, SEMA3C, SEMA4A, SEMA4B, SEMA4D, SEPHS2, SEPTIN6, SERPINA3, SERPINB1, SERPINB8, SERPINB9, SERPINC1, SERPINF2, SERPING1, SERPINI2, SEZ6L2, SFN, SFR1, SFRP1, SFXN2, SGCZ, SGK1, SGK3, SGSH (PMID 24449571)
- SH2B3, SH2D2A, SH3BP2, SH3TC1, SHKBP1, SHOC1, SIAE, SIDT2, SIGLEC1, SIGLEC10, SIGLEC16, SIGLEC7, SIGLEC9, SIK3, SIRPA, SIRPB1, SIRPB2, SIT1, SIX3, SKAP1, SKAP2, SLA, SLA2, SLAIN1, SLAMF1, SLAMF6, SLAMF7, SLAMF8, SLC11A1, SLC11A2, SLC12A3, SLC12A7, SLC12A9, SLC15A1, SLC15A3, SLC16A3, SLC16A6, SLC1A1, SLC1A2, SLC20A1, SLC22A4, SLC23A2, SLC25A19, SLC25A24, SLC25A28, SLC25A5, SLC26A1, SLC27A2, SLC2A1, SLC2A1-DT, SLC2A3, SLC2A5, SLC2A6, SLC30A5, SLC30A6, SLC30A7, SLC31A1, SLC31A2, SLC37A1, SLC38A1, SLC38A10, SLC39A12, SLC39A14, SLC39A8, SLC43A2, SLC45A4, SLC46A1, SLC50A1, SLC52A2, SLC52A3, SLC5A7, SLC67A1, SLC68A1, SLC7A7, SLC8A1, SLC8A2, SLC8B1, SLC9A7, SLC9A8, SLC9A9, SLCO2A1, SLCO2B1, SLCO3A1, SLURP1, SMAD3, SMAP2, SMARCA4, SMARCE1P2, SMCO4, SMCP, SMCR8, SMG1P2, SMIM14, SMIM21, SMOX, SMPD2, SNAI1, SNAP23, SNCA, SNCB, SNED1, SNHG15, SNHG17, SNHG29, SNHG4, SNIP1, SNORA65, SNORD89, SNRPA1, SNRPB, SNTG2, SNX1, SNX10, SNX11, SNX20, SNX31, SNX5, SNX6, SOAT1, SOCS3, SOD2, SORD, SORL1, SP140, SP140L, SP3, SPA17, SPACA1, SPACDR, SPCS3, SPEF2, SPIDR, SPINK13, SPINT2, SPN, SPOCK2, SPPL2A, SPRED1, SPRING1, SQOR, SRD5A2, SRGN, SRSF7, SS18L2, ST14, ST3GAL1, ST6GALNAC4, ST8SIA4, STAB1, STARD8 (PMID 24449571)
- STAT1, STAT3, STEAP2, STEAP3, STEAP4, STEEP1, STIM2, STING1, STK10, STK17B, STK26, STK4, RNF217-AS1, STRADA, STX11, STX17, STX1A, STXBP2, SULF2, SUMO3, SUSD6, SYK, SYN1, SYNGR2, SYNPO2, SYNRG, SYT12, SYTL3, TAC4, TACC3, TAF4B, TAGAP, TANK, TAP1, TAP2, TAPBP, TAPBPL, TASL, TATDN3, TBC1D10C, TBC1D14, TBC1D2, TBC1D22A, TBX21, TCAIM, TCERG1, TCIRG1, TCN2, TCP11L2, TCTN3, TECR, TEN1, TENT5A, TEP1, TEPSIN, TERF2, TERT, TESPA1, TFAP2A, TFB2M, TFCP2L1, TFEC, TFRC, TGFA, TGM6, TGOLN2, THADA, THBD, THEMIS, THEMIS2, THRAP3, THTPA, TIAM1, TIGAR, TIGD7, TIGIT, TIMP1, TIMP3, TINAG, TINCR, TINF2, TIPARP, TIRAP, TLE3, TLE4, TLR1, TLR10, TLR2, TLR4, TLR6, TLR7, TLR8, TMC6, TMC8, TMED10, TMED5, TMED6, TMEM121B, TMEM123, TMEM127, TMEM135, TMEM154, TMEM161B, TMEM163, TMEM165, TMEM170A, TMEM171, TMEM176A, TMEM176B, TMEM177, TMEM179B, TMEM196, TMEM209, TMEM217, TMEM229B, TMEM33, TMEM35B, TMEM50A, TMEM69, TMEM87A, TMPRSS11D, TMPRSS11E, TMX1, TNC, TNFAIP2, TNFAIP3, TNFAIP8, TIPE2, TNFRSF10B, TNFRSF10D, TNFRSF11A, TNFRSF14, TNFRSF1A, TNFRSF1B, TNFSF13, TNFSF13B, TNFSF14, TNFSF15, TNIP2, TNK1, TOE1, TOP1, TOP3A, TOR3A, TOR4A, TP53RK, TP63, TPCN2, TPK1, TPM3 (PMID 24449571)
- TPMT, TPP1, TPP2, TPX2, TRA2B, TRABD2A, TRAC, TRADD, TRAF2, TRAF3, TRAF3IP2, TRAF3IP3, TRAFD1, TRAPPC10, TRAT1, TRBC1, TRBC2, TRBV7-3, TRDV2, TREM1, TREML3P, TREML5P, TRGC1, TRGV5, TRIB1, TRIM10, TRIM14, TRIM26, TRIM38, TRIM46, TRMT6, TRMT61A, TROAP, TRPC7, TRPM3, TRPV2, TSEN2, TSNAXIP1, TSPAN1, TSPAN32, TSPAN33, TTC12, TTC39A, TTC39B, TTF2, TTLL9, TTPAL, TTYH3, TUBA1B, TUBB1, TUSC7, TUT7, TXNDC12, TXNL4B, TYMP, TYROBP, UAP1, UBA7, UBALD2, UBASH3A, UBASH3B, UBD, UBE2D3, UBE2G2, UBE2L6, UBE2W, UBE2Z, UBE4A, UBXN10, UBXN2B, UCP2, UGCG, UGGT1, UMPS, UNC93B1, UPK1A, UPP1, URB2, USB1, USP15, USP2, USP3, USP4, USP9X, UST, UTP14A, UTP18, UTP25, UTP3, VAMP5, VAMP8, VASP, VAV1, VAV2, VAV3, VCAM1, VCPIP1, VDR, VEGFC, VESTAR, VGF, VMA12, VMA21, VMP1, VNN2, VOPP1, VPS13C, VPS33A, VPS33B, VPS41, VPS9D1, VPS9D1-AS1, VRK2, VSIG4, VSIR, VTI1A, VWA5A, WARS1, WAS, WASHC2C, WBP1L, WDFY2, WDFY4, WDR49, WDR54, WDR73, WDR76, WDR81, WFDC10B, WFDC8, WIPF1, WRAP53, WTAP, XBP1, XCL1, XPO6, XRN1, XRN2, YDJC, YIF1B, YIPF1, YJU2, YTHDC2, ZAN, ZAP70, ZBTB24, ZC3H12A, ZC3H12D, ZC3HAV1, ZCCHC14 (PMID 24449571)
- ZDHHC18, ZEB2, ZFP36, ZFP42, ZFYVE27, ZGPAT, ZMIZ2, ZMYND15, ZNF101, ZNF160, ZNF200, ZNF268, ZNF280B, ZNF362, ZNF385A, ZNF391, ZNF396, ZNF48, ZNF491, ZNF497, ZNF587B, ZNF683, ZNF701, ZNF80, ZNF861P, ZNRF2, ZSCAN10, ZSCAN32, ZSWIM1 (PMID 24449571)
- BCL6, BSG, CALM2, EDF1, HLA-DRB3, HNRNPK, IFNGR1, ITGB1, MAP3K7, PICALM, PLXNC1, PSIP1, SDHD, SEC24B, SP1, SPTLC1, ST6GAL1, TGFBR2, USP6 (PMID 25339124)
- BCL2A1, CDK2, CFLAR, F2RL1, MCL1, MMP9, S100A12, S100A9, TNFRSF10C, TNFSF10 (PMID 17696278)
- GDF5 (PMID 18830904)

The compound results in increased expression of mRNA:
- AADACL2, ABCA11P, ABCB6, ABCC9, ABCD3, ABHD17B, ABLIM1, ABRAXAS1, ACACA, ACAD11, ACADSB, ACAN, ACAP3, ACAT1, ACBD4, ACE, ACKR4, ACOX2, ACP1, ACP4, ACSL3, ACTN4, ACTR10, ACVR2B, ADAM22, ADAM33, ADAMTS18, ADAMTS19, ADCY9, ADCYAP1R1, ADD1, ADD3, ADGRA2, ADGRB2, ADGRL1, ADGRL3, ADH5, ADIRF-AS1, ADK, ADNP, AFAP1L2, AFDN-DT, AFG2A, AGAP1, AGK, AGPAT1, AGTR1, AHDC1, AHNAK2, AHSG, AICDA, AIDA, AIF1L, AIG1, AK3, AK5, AKAP13, AKAP19, AKR1C3, AKR7A3, AKT2, AKTIP, ALDH3A2, ALDH7A1, ALS2, AMN1, AMOTL1, AMPH, ANGPT2, ANKIB1, ANKMY2, ANKRD20A4P, ANKRD26, ANKRD27, ANKRD29, ANKRD33B, ANKRD50, ANKRD7, ANKS1A, ANO8, ANXA11, AP4M1, AP4S1, APBB2, APBB3, APC, APCDD1L, APPBP2, AR, ARAP3, ARB2A, ARHGAP17, ARHGAP21, ARHGAP23, ARHGAP24, ARHGAP29, ARHGAP32, ARHGAP35, ARHGEF10, ARHGEF25, ARHGEF4, ARHGEF40, ARHGEF6, ARHGEF7, ARID1B, ARIH1, ARL1, ARL10, ARL2BP, ARMC1, ARMCX1, ARMCX3, ARMCX4, ARMCX5, ARNT2, ARPP19, ARSI, ASB1, ASTN1, ASXL3, ATAT1, ATF4, ATG5, ATL1, ATL2, ATP1B2, ATP23, ATP2B3, ATP5PB, ATP5PO, ATP6AP1L, ATP6V0E2-AS1, ATP7B, ATRX, ATXN10, AXIN2, B3GALNT2, B3GALT2, B3GLCT, B3GNT8, B4GALT2, B4GALT6, BACE2, BARHL1, BBS5, BBS9, BCAR1, BCKDHB, BCL2L14, BCL7A (PMID 24449571)

Compound: Antirheumatic Agents (MeSH D018501)
